MNXR132042: serine-type D-Ala-D-Ala carboxypeptidase

Reaction: Nalpha-Acetyl-L-Lys-D-Ala (MNXM164997) + 2-mercaptopropanoic acid (MNXM35220) = Nalpha-Acetyl-L-Lys-D-Ala-D-thiolactate (MNXM168663) + H2O (WATER)
Not balanced or not checked.
EC numbers: 3.4.16.4 (serine-type D-Ala-D-Ala carboxypeptidase)

The same reaction in each source database:
- SABIO-RK 13436: H2O + Nalpha-Acetyl-L-Lys-D-Ala-D-thiolactate = Thiolactate + Nalpha-Acetyl-L-Lys-D-Ala
